Possible Homo sapiens genes, matched automatically to the figure's text: NOS3, NOS2, NOS1, DDAH1, DDAH2

Caption: The nitric oxide pathway.
Paper: Nitric Oxide Manipulation: A Therapeutic Target for Peripheral Arterial Disease?. Gareth Williams, et al. Cardiol Res Pract. 2012;2012:656247. PMC3318888, F1
Pathway figure: The nitric oxide pathway
